pathway: Anthocyanin biosynthesis

ModelSEED model template for Gram-negative bacteria, version 7. Each reaction is followed by the functional roles that bring it into a model.

UDP-glucose + H+ + Pelargonidin <=> UDP + Pelargonidin 3-glucoside (rxn04389; conditional)
Malonyl-CoA + Pelargonidin 3-glucoside => CoA + Pelargonidin 3-O-(6-O-malonyl-beta-D-glucoside) (rxn04616; conditional)
Malonyl-CoA + Pelargonidin 3-O-(6-O-malonyl-beta-D-glucoside) => CoA + Pelargonidin 3-O-3'',6''-O-dimalonylglucoside (rxn07674; conditional)
UDP-glucose + H+ + IdB 1027 <=> UDP + Cyanidin 3-O-glucoside (rxn04390; conditional)
Malonyl-CoA + Cyanidin 3-O-glucoside => CoA + Cyanidin-3-(6'-malonylglucoside) (rxn04632; conditional)
Malonyl-CoA + Cyanidin-3-(6'-malonylglucoside) => CoA + Cyanidin 3-O-3'',6''-O-dimalonylglucoside (rxn07675; conditional)
UDP-glucose + Ephdine <=> UDP + Mirtillin (rxn04391; conditional)
UDP-glucose + Mirtillin <=> UDP + Delphinidin 3-O-sophoroside (rxn07669; conditional)
Malonyl-CoA + Bisdemalonylsalvianin => CoA + Monodemalonylsalvianin (rxn04614; conditional)
Malonyl-CoA + Monodemalonylsalvianin => CoA + Salvianin (rxn04615; conditional)
UDP-L-rhamnose + Pelargonidin 3-glucoside <=> UDP + Pelargonidin 3-O-rutinoside (rxn04617; conditional)
UDP-glucose + Pelargonidin 3-O-rutinoside <=> UDP + Pelargonidin 3-rutinoside-5-glucopyranoside (rxn04618; conditional)
UDP-L-rhamnose + Cyanidin 3-O-glucoside <=> UDP + Cyanidin 3-O-rutinoside (rxn04633; conditional)
UDP-glucose + Cyanidin 3-O-rutinoside <=> UDP + Cyanidin 3-O-rutinoside 5-O-beta-D-glucoside (rxn04634; conditional)
4-Coumaroyl-CoA + Cyanidin 3-O-glucoside => CoA + Cyanidin 3-O-(6-O-p-coumaroyl)glucoside (rxn07111; conditional)
4-Coumaroyl-CoA + Cyanin => CoA + Shisonin (rxn07112; conditional)
Malonyl-CoA + Shisonin => CoA + Malonylshisonin (rxn07700; conditional)
UDP-glucose + Cyanidin 3-O-glucoside <=> UDP + Cyanin (rxn07113; conditional)
4-Coumaroyl-CoA + Cyanin => CoA + Cyanidin 3-O-beta-D-glucoside 5-O-(6-coumaroyl-beta-D-glucoside) (rxn07672; conditional)
Caffeoyl-CoA + Pelargonidin 3-glucoside => CoA + Pelargonidin 3-O-(6-caffeoyl-beta-D-glucoside) (rxn07663; conditional)
UDP-glucose + Pelargonidin 3-O-(6-caffeoyl-beta-D-glucoside) <=> UDP + Bisdemalonylsalvianin (rxn07665; conditional)
Caffeoyl-CoA + Pelargonin => CoA + Bisdemalonylsalvianin (rxn07666; conditional)
UDP-glucose + Pelargonidin 3-glucoside <=> UDP + Pelargonin (rxn07664; conditional)
4-Coumaroyl-CoA + Pelargonin => CoA + Pelargonidin 3-O-beta-D-glucoside 5-O-(6-coumaroyl-beta-D-glucoside) (rxn07670; conditional)
UDP-glucose + Pelargonidin 3-glucoside <=> UDP + Pelargonidin 3-O-sophoroside (rxn07667; conditional)
UDP-glucose + Cyanidin 3-O-glucoside <=> UDP + Cyanidin 3-O-sophoroside (rxn07668; conditional)
4-Coumaroyl-CoA + Delphin => CoA + Delphinidin 3-O-beta-D-glucoside 5-O-(6-coumaroyl-beta-D-glucoside) (rxn07673; conditional)
Malonyl-CoA + Delphinidin 3-O-(6-O-malonyl-beta-D-glucoside) => CoA + Delphinidin 3-O-3'',6''-O-dimalonylglucoside (rxn07676; conditional)
UDP-L-rhamnose + Mirtillin <=> UDP + Tulipanin (rxn07693; conditional)
UDP-glucose + Mirtillin <=> UDP + Delphin (rxn07701; conditional)
UDP-glucose + H+ + Delphin <=> UDP + Delphinidin 3,5,3'-triglucoside (rxn07702; conditional)
UDP-glucose + H+ + Delphinidin 3-O-(6-O-malonyl-beta-D-glucoside) <=> UDP + Delphinidin 3-O-(6''-O-malonyl)-beta-glucoside-3'-O-beta-glucoside (rxn07703; conditional)
UDP-glucose + Delphinidin 3-O-(6''-O-malonyl)-beta-glucoside-3'-O-beta-glucoside <=> UDP + Ternatin C5 (rxn07704; conditional)
UDP-glucose + H+ + Delphinidin 3-glucoside 5-caffoyl-glucoside <=> UDP + Albireodelphin (rxn07713; conditional)
Caffeoyl-CoA + Mirtillin => CoA + Delphinidin 3-O-(6-caffeoyl-beta-D-glucoside) (rxn07716; conditional)
4-Coumaroyl-CoA + Pelargonidin 3-glucoside => CoA + Pelargonidin 3-(6-p-coumaroyl)glucoside (rxn07717; conditional)
Caffeoyl-CoA + Cyanidin 3-O-glucoside => CoA + Cyanidin 3-(6-p-caffeoyl)glucoside (rxn07718; conditional)
4-Coumaroyl-CoA + Mirtillin => CoA + Delphinidin 3-(6-p-coumaroyl)glucoside (rxn07719; conditional)
Caffeoyl-CoA + Pelargonin => CoA + Pelargonidin 3-glucoside 5-caffeoylglucoside (rxn07720; conditional)
Caffeoyl-CoA + Cyanin => CoA + Cyanidin 3-glucoside 5-caffeoylglucoside (rxn07721; conditional)
UDPglucuronate + Cyanidin-3-(6'-malonylglucoside) <=> UDP + Cyanidin-3-O-(6''-O-malonyl-2''-O-glucuronyl)glucoside (rxn07722; conditional)
Malonyl-CoA + Mirtillin => CoA + Delphinidin 3-O-(6-O-malonyl-beta-D-glucoside) (rxn07728; conditional)
Caffeoyl-CoA + Delphin => CoA + Delphinidin 3-glucoside 5-caffoyl-glucoside (rxn07734; conditional)